Pathway figure: Modulation of ion channels in cancer chemo-resistance
Paper: The modulation of ion channels in cancer chemo-resistance. Jiayu Zhao, et al. Front Oncol. 2022;12:945896. PMC9399684, F3
Candidate Mus musculus genes, from OCR of the figure and alias matching: Ctnnb1, Trpc5, Myc

Caption: Ion channels develop resistance to chemo-therapy involving cell metabolism. Over-expression of TRPC5 leads to increased intracellular Ca2+ which facilitates the translocation of β-catenin into the nucleus, and induces ABCB1 (MDR1) expression, potentiating resistance to 5-Fu in HCT-8/5-Fu cells. Up-regulated TRPC5 in human colorectal cancer cells activates the Wnt/β-catenin signaling pathway, which has been shown to induce GLUT1 expression through its target gene c-Myc, thus exacerbating chemo-resistance. Using glycolysis inhibitor of 2DG can significantly increase the level of cleaved Caspase-3 in HCT-8/5-FU cells, thereby inducing apoptosis and reverse chemo-resistance. ABCB1, ATP-binding cassette, subfamily B, member 1; GLUT, glucose transporter; 5-Fu, 5-Fluorouracil; 3-BP, 3-bromopyruvate; 2DG, 2-Deoxy-D-glucose; Wnt/β-catenin, Canonical Wnt/β-catenin pathway.
